menthol biosynthesis

Source: MetaCyc pathway diagram

Identifier: PWY-3061

Processes:
1. geranyl diphosphate => diphosphate + (4S)-limonene
   catalysed by: β-phellandrene synthase; δ-selinene synthase; 3-carene synthase; (4S)-limonene synthase; 1,8-cineole synthase; γ-humulene synthase; pinene synthase; terpinolene synthase; camphene synthase; myrcene synthase; monoterpene synthase
2. (4S)-limonene + O2 + H+ + NADPH => NADP+ + H2O + (-)-trans-isopiperitenol
   catalysed by: (-)-limonene-3-hydroxylase; (-)-limonene 7-hydroxylase
3. NAD+ + (-)-trans-isopiperitenol => (-)-isopiperitenone + H+ + NADH
   catalysed by: ISPD
4. NADPH + H+ + (-)-isopiperitenone => (+)-cis-isopulegone + NADP+
   catalysed by: (-)-isopiperitenone reductase
5. (+)-cis-isopulegone => (+)-pulegone
6. NADPH + (+)-pulegone + H+ => NADP+ + (-)-menthone
   catalysed by: (+)-pulegone reductase [cytoplasm]
7. H+ + (-)-menthone + NADPH => NADP+ + (-)-menthol
   catalysed by: menthol dehydrogenase; neomenthol dehydrogenase; aldehyde reductase (cytosolic)
8. H+ + NADPH + (-)-menthone => (+)-neomenthol + NADP+
   catalysed by: aldehyde reductase (cytosolic); menthol dehydrogenase; neomenthol dehydrogenase
9. H+ + (+)-pulegone + NADPH => NADP+ + (+)-isomenthone
   catalysed by: (+)-pulegone reductase [cytoplasm]
10. H+ + (+)-isomenthone + NADPH => NADP+ + (+)-neoisomenthol
   catalysed by: menthol dehydrogenase; neomenthol dehydrogenase
11. (+)-isomenthone + NADPH + H+ => (+)-isomenthol + NADP+
   catalysed by: neomenthol dehydrogenase; menthol dehydrogenase
12. (+)-pulegone + H+ + O2 + NADPH => (+)-menthofuran + 2 H2O + NADP+
   catalysed by: (+)-menthofuran synthase
